AT2G26900, sodium/pyruvate cotransporter BASS2 (Arabidopsis thaliana)
============================================================

Lipid-related gene in the LIPID MAPS Proteome Database (LMP011288). Gene ID 817231. UniProt Q1EBV7.

Synonyms: F12C20.6; F12C20_6
Alternate names: sodium/pyruvate cotransporter BASS2
Disruption Phenotype: No visible phenotype under normal growth conditions, but plants show increased sensitivity to mevastatin, an inhibitor of cytosolic isopentenyl diphosphate biosynthesis. Chloroplasts isolated from mutant plants lack sodium-dependent pyruvate uptake activity. {ECO:0000269 PubMed:21866161}.
Function: Sodium-coupled metabolite transporter that plays a crucial role in pyruvate transport across the chloroplast envelope. Is required for sodium-coupled pyruvate import into plastids. {ECO:0000269 PubMed:21866161}.
Similarity: Belongs to the bile acid:sodium symporter (BASS) (TC 2.A.28) family. {ECO:0000305}.
Subcellular Location: Membrane {ECO:0000305}; Multi-pass membrane protein {ECO:0000305}. Plastid, chloroplast envelope {ECO:0000305}.
Tissue Specificity: Expressed in developing leaves. {ECO:0000269 PubMed:21866161}.
Reactome pathways: SLC-mediated transmembrane transport; Transmembrane transport of small molecules; Transport of glucose and other sugars, bile salts and organic acids, metal ions and amine compounds
GO function: bile acid:sodium symporter activity (IEA); pyruvate transmembrane transporter activity (IDA)
GO process: plasma membrane pyruvate transport (IDA)
GO component: chloroplast envelope (IDA); chloroplast thylakoid (IDA); integral component of membrane (IEA)
Domains: Bile acid:sodium symporter; Bile acid:sodium symporter/arsenical resistance protein Acr3